Reaction: Phosphatidylinositol(16:0/18:2(9Z,12Z)) + ATP = 1-Phosphatidyl-1D-myo-inositol 3-phosphate(16:0/18:2(9Z,12Z)) + ADP
Not balanced or not checked.
Compounds:
- Phosphatidylinositol(16:0/18:2(9Z,12Z)) (MNXM1093610; biggM:pail160182n6)
- ATP (MNXM3; chebi:30616), C10H12N5O13P3, charge -4, SMILES NC1=NC=NC2=C1N=CN2[C@@H]1O[C@H](COP(=O)([O-])OP(=O)([O-])OP(=O)([O-])[O-])[C@@H](O)[C@H]1O
- 1-Phosphatidyl-1D-myo-inositol 3-phosphate(16:0/18:2(9Z,12Z)) (MNXM1093630; biggM:pail3p160182n6)
- ADP (MNXM40333; chebi:456216), C10H12N5O10P2, charge -3, SMILES NC1=NC=NC2=C1N=CN2[C@@H]1O[C@H](COP(=O)([O-])OP(=O)([O-])[O-])[C@@H](O)[C@H]1O

The same reaction in each source database:
- BiGG: ADP C10H12N5O10P2 + H+ + 1-Phosphatidyl-1D-myo-inositol 3-phosphate(16:0/18:2(9Z,12Z)) = ATP C10H12N5O13P3 + Phosphatidylinositol(16:0/18:2(9Z,12Z))

Names: Phosphatidylinositol 3-kinase (16:0/18:2(9Z,12Z))

Source identifiers: BiGG PIP3K_PALM_LNA_c
MetaNetX MNXR160767
